EC 5.4.99.9: UDP-galactopyranose mutase (BRENDA) (part 3 of 4)
Inhibitors (-) in Mycobacterium tuberculosis: synthesis of a sulfonium and selenonium ion with an appended polyhydroxylated side chain. The compounds are designed as transition state mimics of the UGM-catalyzed reaction, where the head groups carrying a permanent positive charge, and are designed to mimic both the shape and positive charge of the proposed galactopyranosyl cation-like transition state, HPLC-based UGM inhibition assay. Even modifying one of these inhibitors by attaching the uridine monophosphate (UMP) fragment via an alpha-linkage to the 1,4-dideoxy-1,4-imino-D-galctitol moiety using a three-carbon linker does not improve the inhibitory profile significantly. Retrosynthetic inhibitor analysis, detailed overview [Mahdavi-Amiri 2016]; (4-chlorophenyl)(1-(4-chlorophenyl)-5-hydroxy-1H-pyrazol-4-yl)methanone (i.e. MS-208, a non-substrate-like inhibitor, mixed inhibition due to a lack of direct competition between MS-208 and the enzyme substrate. Molecular dynamics studies reveal that the MS-208 inhibition occurs by preventing complete closure of an active site mobile loop that is necessary for productive substrate binding. The results suggest the presence of an A-site with potential druggability. Kinetic analysis, docking, and molecular dynamics simulation and modeling of enzyme binding, overview. Model of the tertiary complex MtUGM:UDP-Galp:MS-208. Two A-loop residues, Glu321 and Asp322, are stabilized by MS-208 binding yet destabilized by UDP-Galp binding, with the former effect being more pronounced) [Shi 2016]; modeling of binding of substrate-like inhibitors using enzyme crystal structures, PDB IDs 1V0J and 4RPH. Modeling of non-substrate-like inhibitors using an integrated approach that combines saturation transfer difference (STD) NMR spectroscopy, enzyme kinetic assays, molecular modeling, and mutagenesis, leading to the discovery of a second binding site, distinct from the enzyme active site, to which (4-chlorophenyl)(1-(4-chlorophenyl)-5-hydroxy-1H-pyrazol-4-yl)methanone binds, affecting productive substrate binding at the active site and inhibiting enzyme function. Competition STD NMR experiments [Shi 2016]; dissociation constants for the inhibitors by saturation transfer difference (STD) NMR spectroscopy measurements [van Straaten 2015]; UDP (enzyme binding structure analysis and binding mode, overview) [van Straaten 2015]; UDP-2,3-dideoxy-2,2,3,3-tetrafluoro-alpha-D-galactofuranose (UDP-F4-Galf, enzyme binding structure analysis and binding mode, overview) [van Straaten 2015]
Inhibitors (-) in Mycobacterium tuberculosis: UDP-2,3-dideoxy-2,2,3,3-tetrafluoro-alpha-D-galactopyranose (UDP-F4-Galp, enzyme binding structure analysis and binding mode, overview) [van Straaten 2015]; UDP-3-deoxy-3-fluoro-alpha-D-galactofuranose [van Straaten 2015]
Ki in Mycobacterium tuberculosis: 0.2 mM for UDP [Caravano 2006a]; inhibition kinetic analysis [Shi 2016]
IC50 in Mycobacterium tuberculosis: 0.0035 mM for N-(4-[4-[8-([[3-carboxy-4-(6-hydroxy-3-oxo-3H-xanthen-9-yl)phenyl]carbamothioyl]amino)octyl]phenyl]-2,3-dihydro-1,3-thiazol-2-yl)-4-chlorophenylalanine [Dykhuizen 2009]; 0.037 mM for 3-(4-iodophenyl)-2-[4-(3,4-dichlorophenyl)-thiazol-2-ylamino]-propionic acid (pH and temperature not specified in the publication) [Borrelli 2010]; 0.062 mM for (4-chlorophenyl)-[1-(4-chlorophenyl)-3-hydroxy-5-methyl-1H-pyrazol-4-yl]-methanone (pH and temperature not specified in the publication) [Borrelli 2010]; 0.495 mM for UDP-CH2-Galp (in 50 mM sodium phosphate buffer (pH 7.0), at 22°C) [Partha 2010]
KM in Mycobacterium tuberculosis: 0.02 mM for UDP-galactofuranose (under reducing conditions) [Caravano 2006a]; 0.19 mM for UDP-galactofuranose (under non-reducing (native) conditions) [Caravano 2006a]; 0.022 mM for UDP-galactofuranose [Eppe 2008]; 0.065 mM for UDP-2-fluoro-galactofuranose [Eppe 2008]; 0.861 mM for UDP-3-deoxy-3-fluoro-D-galactofuranose [Eppe 2008]; 24 mM for UDP-(6-deoxy-6-fluoro)-D-galactofuranose [Eppe 2008]; 0.078 mM for UDP-alpha-D-galactofuranose (pH and temperature not specified in the publication, recombinant wild-type enzyme) [Da Fonseca 2014]; Michaelis-Menten kinetics of wild-type and mutant enzymes [Shi 2016]; 0.023 mM for UDP-2,3-dideoxy-2,2,3,3-tetrafluoro-alpha-D-galactopyranose (pH 7.5, 37°C, recombinant enzyme) [van Straaten 2015]
kcat in Mycobacterium tuberculosis: 0.033 s-1 for UDP-2-fluoro-galactofuranose [Eppe 2008]; 5.7 s-1 for UDP-3-deoxy-3-fluoro-D-galactofuranose [Eppe 2008]; 7.4 s-1 for UDP-(6-deoxy-6-fluoro)-D-galactofuranose [Eppe 2008]; 27 s-1 for UDP-galactofuranose [Eppe 2008]; 71 s-1 for UDP-alpha-D-galactofuranose (pH and temperature not specified in the publication, recombinant wild-type enzyme) [Da Fonseca 2014]
kcat/KM in Mycobacterium tuberculosis: 0.34 mM-1 s-1 for UDP-(6-deoxy-6-fluoro)-D-galactofuranose [Eppe 2008]; 0.41 mM-1 s-1 for UDP-2-fluoro-galactofuranose [Eppe 2008]; 1230 mM-1 s-1 for UDP-galactofuranose [Eppe 2008]; 1048.6 mM-1 s-1 for UDP-alpha-D-galactofuranose (pH and temperature not specified in the publication, recombinant wild-type enzyme) [Da Fonseca 2014]
Function in Mycobacterium tuberculosis: evolution (substrate recognition of bacterial and eukaryotic enzyme, involving a dynamic Arg, conserved steric interactions, and enzyme-substrate noncovalent interactions, overview. Domain 1 is important for positioning Galp for nucleophilic attack, domain 2 provides most of the interactions with the uridine group, and domain 3 figures prominently in binding the diphosphate) [Tanner 2014]; molecular dynamics studies of active site flexibility, overview [Tanner 2014]; evolution (all organisms that generate Galf-containing glycans encode a UGM homologue) [Kincaid 2015]; physiological function (the enzyme catalyzes the formation of UDP-galactofuranose (UDP-Galf), which is required to produce Galf-containing glycoconjugates) [Kincaid 2015]; malfunction (the active site mutant shows high losses of catalytic efficiency compared to the wild-type enzyme) [Da Fonseca 2014]; residues H68 is important for promoting the transition state conformation for UDP-galactofuranose formation [Da Fonseca 2014]; physiological function (UDP-galactopyranose mutase (UGM) catalyzes the interconversion between UDP-galactopyranose and UDPgalactofuranose. Galactofuranose is found in bacterial and fungal cell walls and is a cell surface virulence factor in protozoan parasites. UGMs are active only in the reduced form) [Da Fonseca 2014]; physiological function (UDP-alpha-D-galactopyranose (UDP-Galp) is a precursor of galactofuranose (Galf), which is a primary component of the cell-wall glycans of several microorganisms. The interconversion of UDP-Galp and UDP-Galf is catalyzed by UDP galactopyranose mutase (UGM)) [Kuppala 2015]; physiological function (UDP-galactopyranose mutase (UGM), an enzyme found in many eukaryotic and prokaryotic human pathogens, catalyzes the interconversion of UDP-galactopyranose (UDP-Galp) and UDPgalactofuranose (UDP-Galf), the latter being used as the biosynthetic precursor of the galactofuranose polymer portion of the mycobacterium cell wall) [Mahdavi-Amiri 2016]; physiological function (UDP-galactopyranose mutase (UGM) is a key enzyme in the biosynthesis of mycobacterial cell walls. Galactofuranose (Galf) is an essential building block of the galactan chains in the cell walls of mycobacteria) [Shi 2016]; physiological function (UDP-galactopyranose mutase (UGM) is a flavin-containing enzyme that catalyzes the reversible conversion of UDP-galactopyranose (UDP-Galp) to UDP-galactofuranose (UDP-Galf) and plays a key role in the biosynthesis of the mycobacterial cell wall galactofuran. Substrate binding induces local changes in MtUGM active site) [van Straaten 2015]
Variants in Mycobacterium tuberculosis: H68A (site-directed mutagenesis, the mutant shows highly reduced catalytic efficiency compared to wild-type) [Da Fonseca 2014]; D322A (site-directed mutagenesis, the mutant shows altered kinetics compared to the wild-type with substrate UDP-alpha-D-galactofuranose) [Shi 2016]; Y253A (site-directed mutagenesis, the mutant shows altered kinetics compared to the wild-type with substrate UDP-alpha-D-galactofuranose) [Shi 2016]; P306R (site-directed mutagenesis, the mutant shows similar kinetics compared to wild-type. Pro306 is located on the solvent-exposed loop (His300-Lys309) connecting the small helix nu3 and beta strand beta14 of the beta-sheet domain, over 25 A from the FAD. The Cdelta atom of Pro306 is 3.5 A from the main-chain oxygen of Thr53, located on the small sharp turn (Glu52-Gly56) connecting beta strands beta3 and beta4.The Pro306Arg mutation releases this clash and results in a 1 A shift in the position of the two solvent-exposed loops without affecting the position of side chains and interaction with the protein. Arg306 forms a salt bridge with the side chain of Asp308 and the main-chain oxygen of Gln54 and replaces a salt bridge formed by Lys309. The Lys309 side chain has rotated and forms a new salt bridge with Gln54. In addition, Lys309 is involved in crystal contacts with the side chain of Asp202. The Pro306Ala mutation therefore may be stabilizing the two loops and promoting the crystallization of MtUGM complex structures) [van Straaten 2015]
Subunits in Mycobacterium tuberculosis: dimer (alpha2, crystal structure) [Beis 2005]; dimer (the dimer is a semicircular particle with the interface formed by domain 2 of one protomer packing against the beta-sheet of domain 3 of another protomer) [Tanner 2014]; dimer [van Straaten 2015]
pH optimum in Mycobacterium tuberculosis: 7 (assay at) [Tanner 2014]; 7.5 (assay at) [Sun 2012, van Straaten 2015]; 7.6 (assay at) [Shi 2016]
Temperature optimum in Mycobacterium tuberculosis: 37 °C (assay at) [Sun 2012, Shi 2016, van Straaten 2015]
Crystal structure in Mycobacterium tuberculosis: in the oxidized state, with FAD, crystal structure at 2.25 A resolution [Beis 2005]; substrate-bound enzyme in oxidized and reduced forms [Gruber 2009a]; crystal structure analysis [Tanner 2014]; purified detagged recombinant enzyme complexed with substrate UDP-Galp and inhibitors UDP, UDP-F4-Galf, and UDP-F4-Galp, hanging drop vapour diffusion method, mixing of 0.0012 ml of protein solution containing 6.5 mg/ml enzyme in 25 mM Tris, pH 7.5, 500 mM NaCl, and, added prior to crystallization, 20 mM sodium dithionite (final concentration), with 0.0012 ml of reservoir solution containing 20% PEG 3350, 0.1 M Bis-Tris pH 5.5, and additives, 1-4 weeks, X-ray diffraction structure determination and analysis at 2.25-2.60 A resolution [van Straaten 2015]
Cloning in Mycobacterium tuberculosis: expression in Escherichia coli (BL21(DE3)) [Beis 2005]; expressed in Escherichia coli C43 cells [Partha 2010]; gene glf, overexpression of C-terminally His6-tagged enzyme in Escherichia coi strain BL21 StarTM (DE3) [Sun 2012]; gene ugmA, recombinant expression in Escherichia coli strain BL21(DE3) [Kincaid 2015]; recombinant overexpression of active soluble His6-MBP-tagged MtUGM in Escherichia coli strain BL21(DE3) CodonPlus-RIL [van Straaten 2015]
Purification in Mycobacterium tuberculosis: the recombinant enzyme from Escherichia coli [Beis 2005]; Protino Ni-IDA 1000 column chromatography [Partha 2010]; recombinant C-terminally His6-tagged enzyme from Escherichia coi strain BL21 StarTM (DE3) by nickel affinity chromatography [Sun 2012]; recombinant soluble His6-MBP-tagged MtUGM from Escherichia coli strain BL21(DE3) CodonPlus-RIL by amylose affinity chromatography, tag cleavage by TEV protease, and elimination of residual tag and tagged enzyme by nickel affinity chromatography [van Straaten 2015]
Application in Mycobacterium tuberculosis: drug development (the enzyme is a cell surface virulence factor in protozoan parasites and absent in humans, it is therefore a good drug target) [Da Fonseca 2014]; drug development (UDP-galactopyranose mutase (UGM), a key enzyme in the biosynthesis of mycobacterial cell walls, is a potential target for the treatment of tuberculosis) [Shi 2016]
Names used in Mycobacterium tuberculosis: UDP-galactopyranose mutase [Caravano 2006a, Beis 2005]; UGM [Caravano 2006a, Eppe 2008, Dykhuizen 2008, Dykhuizen 2009, Gruber 2009a, Borrelli 2010, Partha 2010, Tanner 2014, Sun 2012, Kincaid 2015, Martin Del Campo 2017, Kuppala 2015, Mahdavi-Amiri 2016, Shi 2016, van Straaten 2015]; uridine 5'-diphosphate galactopyranose mutase [Dykhuizen 2008]; Glf [Dykhuizen 2009, Gruber 2009a, Kincaid 2015, Da Fonseca 2014]; uridine 5'-diphosphate galactopyranosemutase [Gruber 2009a]; galactopyranose mutase [Partha 2010]; uridine 5'-diphosphate-galactopyranose mutase [Kincaid 2015]; MtUGM [Martin Del Campo 2017, Shi 2016, van Straaten 2015]; UDP-Galp mutase [Martin Del Campo 2017]; UDP galactopyranose mutase [Kuppala 2015]; uridine diphosphate galactopyranose mutase [Mahdavi-Amiri 2016]

Protein in Trypanosoma cruzi: GLF (Q5EEK1) [Beverley 2005, Da Fonseca 2014]; studied in [Tanner 2014, Boechi 2013, Pierdominici-Sottile 2014]
Reaction and mechanism in Trypanosoma cruzi: UDP-alpha-D-galactopyranose = UDP-alpha-D-galactofuranose (chemical reaction mechanism, overview) [Tanner 2014]; UDP-alpha-D-galactopyranose = UDP-alpha-D-galactofuranose (quantum mechanics-molecular mechanics (QM/MM) molecular dynamics study and reaction mechanism, characterization of the structures of reactants, products, intermediate species and transitions states, overview) [Pierdominici-Sottile 2014]
Natural substrates and products in Trypanosoma cruzi: UDP-galactopyranose <=> UDP-galactofuranose [Beverley 2005]; UDP-alpha-D-galactopyranose <=> UDP-alpha-D-galactofuranose [Tanner 2014, Boechi 2013, Da Fonseca 2014, Pierdominici-Sottile 2014]
Substrates and products in Trypanosoma cruzi: UDP-galactopyranose <=> UDP-galactofuranose (pH 7.1, 30°C) [Beverley 2005]; UDP-alpha-D-galactopyranose <=> UDP-alpha-D-galactofuranose (the equilibrium of the UGM-catalyzed reaction favors UDP-Galp by the ratio of 11:1) [Tanner 2014]; UDP-alpha-D-galactofuranose <=> UDP-alpha-D-galactopyranose [Da Fonseca 2014]; UDP-alpha-D-galactopyranose <=> UDP-alpha-D-galactofuranose (via iminium ion intermediates) [Pierdominici-Sottile 2014]
Cofactors in Trypanosoma cruzi: FAD [Beverley 2005, Boechi 2013, Da Fonseca 2014]; flavin (flavoenzyme, conformational changes induced by flavin reduction, overview) [Tanner 2014]; UGMs are active only in the reduced form [Da Fonseca 2014]; NADPH [Da Fonseca 2014]; FAD (involved in the catalyzed reaction, formation of a flavin-substrate/flavin-product adduct) [Pierdominici-Sottile 2014]
Activators (+) in Trypanosoma cruzi: enzyme activation mechanism, overview [Tanner 2014]; NAD(P)H (kinetic parameters for the reduction of eukaryotic UGMs by NAD(P)H, NAD(P)H site structure and conformational changes associated with enzyme activation, overview) [Tanner 2014]
KM in Trypanosoma cruzi: 0.0334 mM for UDP-alpha-D-galactopyranose (mutant Y317F, pH 7.5, 37°C) [Boechi 2013]; 0.09 mM for UDP-alpha-D-galactopyranose (mutant R327A, pH 7.5, 37°C) [Boechi 2013]; 0.091 mM for UDP-alpha-D-galactopyranose (mutant Y395F, pH 7.5, 37°C) [Boechi 2013]; 0.1 mM for UDP-alpha-D-galactopyranose (mutant Y429F, pH 7.5, 37°C) [Boechi 2013]; 0.134 mM for UDP-alpha-D-galactopyranose (mutant R176A, pH 7.5, 37°C) [Boechi 2013]; 0.14 mM for UDP-alpha-D-galactopyranose (wild-type enzyme, pH 7.5, 37°C) [Boechi 2013]; 0.032 mM for UDP-alpha-D-galactofuranose (pH and temperature not specified in the publication, recombinant mutant Y100A) [Da Fonseca 2014]; 0.14 mM for UDP-alpha-D-galactofuranose (pH and temperature not specified in the publication, recombinant wild-type enzyme) [Da Fonseca 2014]; 0.334 mM for UDP-alpha-D-galactofuranose (pH and temperature not specified in the publication, recombinant mutant Y317A) [Da Fonseca 2014]; 0.478 mM for UDP-alpha-D-galactofuranose (pH and temperature not specified in the publication, recombinant mutant Q103A) [Da Fonseca 2014]
kcat in Trypanosoma cruzi: 0.0224 s-1 for UDP-alpha-D-galactopyranose (mutant R176A, pH 7.5, 37°C) [Boechi 2013]; 0.248 s-1 for UDP-alpha-D-galactopyranose (mutant Y395F, pH 7.5, 37°C) [Boechi 2013]; 0.291 s-1 for UDP-alpha-D-galactopyranose (mutant Y317F, pH 7.5, 37°C) [Boechi 2013]; 4.26 s-1 for UDP-alpha-D-galactopyranose (mutant R327A, pH 7.5, 37°C) [Boechi 2013]; 6.296 s-1 for UDP-alpha-D-galactopyranose (mutant Y429F, pH 7.5, 37°C) [Boechi 2013]; 13.4 s-1 for UDP-alpha-D-galactopyranose (wild-type enzyme, pH 7.5, 37°C) [Boechi 2013]; 0.03 s-1 for UDP-alpha-D-galactofuranose (pH and temperature not specified in the publication, recombinant mutant Y100A) [Da Fonseca 2014]; 0.14 s-1 for UDP-alpha-D-galactofuranose (pH and temperature not specified in the publication, recombinant mutant Q103A) [Da Fonseca 2014]; 0.3 s-1 for UDP-alpha-D-galactofuranose (pH and temperature not specified in the publication, recombinant mutant Y317A) [Da Fonseca 2014]; 13.4 s-1 for UDP-alpha-D-galactofuranose (pH and temperature not specified in the publication, recombinant wild-type enzyme) [Da Fonseca 2014]
kcat/KM in Trypanosoma cruzi: 0.00017 mM-1 s-1 for UDP-alpha-D-galactopyranose (mutant R176A, pH 7.5, 37°C) [Boechi 2013]; 0.00087 mM-1 s-1 for UDP-alpha-D-galactopyranose (mutant Y317F, pH 7.5, 37°C) [Boechi 2013]; 0.0027 mM-1 s-1 for UDP-alpha-D-galactopyranose (mutant Y395F, pH 7.5, 37°C) [Boechi 2013]; 0.047 mM-1 s-1 for UDP-alpha-D-galactopyranose (mutant R327A, pH 7.5, 37°C) [Boechi 2013]; 0.063 mM-1 s-1 for UDP-alpha-D-galactopyranose (mutant Y429F, pH 7.5, 37°C) [Boechi 2013]; 0.093 mM-1 s-1 for UDP-alpha-D-galactopyranose (wild-type enzyme, pH 7.5, 37°C) [Boechi 2013]; 0.06 mM-1 s-1 for UDP-alpha-D-galactofuranose (pH and temperature not specified in the publication, recombinant mutant N201A) [Da Fonseca 2014]; 0.29 mM-1 s-1 for UDP-alpha-D-galactofuranose (pH and temperature not specified in the publication, recombinant mutant Q103A) [Da Fonseca 2014]; 0.9 mM-1 s-1 for UDP-alpha-D-galactofuranose (pH and temperature not specified in the publication, recombinant mutant Y317A) [Da Fonseca 2014]; 0.94 mM-1 s-1 for UDP-alpha-D-galactofuranose (pH and temperature not specified in the publication, recombinant mutant Y100A) [Da Fonseca 2014]; 95.7 mM-1 s-1 for UDP-alpha-D-galactofuranose (pH and temperature not specified in the publication, recombinant wild-type enzyme) [Da Fonseca 2014]
Function in Trypanosoma cruzi: evolution (substrate recognition of bacterial and eukaryotic enzyme, involving a dynamic Arg, conserved steric interactions, and enzyme-substrate noncovalent interactions, overview. Domain 1 is important for positioning Galp for nucleophilic attack, domain 2 provides most of the interactions with the uridine group, and domain 3 figures prominently in binding the diphosphate) [Tanner 2014]; molecular dynamics studies of active site flexibility, overview [Tanner 2014]; molecular details of the mechanism that controls the uptake and retention of the substrate in the presence or absence of an active site ligand, overview. Interactions with the substrate diphosphate moiety are especially important for stabilizing the closed active site. Protein dynamics play a key role in substrate recognition by UDP-galactopyranose mutases. Residues Arg176, Asn201, and Tyr317, Tyr34, Tyr429, and Arg327 are involved in the active site [Boechi 2013]; physiological function (the flavoenzyme UDP-galactopyranose mutase catalyzes the conversion of UDP-galactopyranose to UDP-galactofuranose, a precursor of the cell surface beta-galactofuranose that is involved in the virulence of the pathogen) [Boechi 2013]; malfunction (the active site mutants show high losses of catalytic efficiency compared to the wild-type) [Da Fonseca 2014]; residues H66, Y100, Q103, N201, and Y317 are important for promoting the transition state conformation for UDP-galactofuranose formation. The active site residues are conserved in eukaryotic UGMs but are absent or different in bacterial UGMs [Da Fonseca 2014]; physiological function (UDP-galactopyranose mutase (UGM) catalyzes the interconversion between UDP-galactopyranose and UDPgalactofuranose. Galactofuranose is found in bacterial and fungal cell walls and is a cell surface virulence factor in protozoan parasites. UGMs are active only in the reduced form) [Da Fonseca 2014]; enzyme TcUGM active site structure, overview [Pierdominici-Sottile 2014]; physiological function (the enzyme UDP-galactopyranose mutase (UGM) catalyses the conversion of galactopyranose into galactofuranose. It is critical for the survival and proliferation of several pathogenic agents, both prokaryotic and eukaryotic) [Pierdominici-Sottile 2014]
Variants in Trypanosoma cruzi: R176A (site-directed mutagenesis, the mutant shows highly reduced activity compared to the wild-type enzyme) [Boechi 2013]; R327A (site-directed mutagenesis, the mutant shows reduced activity compared to the wild-type enzyme) [Boechi 2013]; Y317F (site-directed mutagenesis, the mutant shows highly reduced activity compared to the wild-type enzyme) [Boechi 2013]; Y395F (site-directed mutagenesis, the mutant shows reduced activity compared to the wild-type enzyme) [Boechi 2013]; Y429F (site-directed mutagenesis, the mutant shows reduced activity compared to the wild-type enzyme) [Boechi 2013]; N201A (site-directed mutagenesis, the mutant shows highly reduced catalytic efficiency compared to wild-type) [Da Fonseca 2014]; Q103A (site-directed mutagenesis, the mutant shows highly reduced catalytic efficiency compared to wild-type) [Da Fonseca 2014]; Y100A (site-directed mutagenesis, the mutant shows highly reduced catalytic efficiency compared to wild-type) [Da Fonseca 2014]; Y317F (site-directed mutagenesis, the mutant shows highly reduced catalytic efficiency compared to wild-type) [Da Fonseca 2014]
Subunits in Trypanosoma cruzi: monomer (the unique fold-level variations exhibited by TcUGM are responsible for the monomeric state) [Tanner 2014]; oligomeric state and quaternary structure, overview [Tanner 2014]
pH optimum in Trypanosoma cruzi: 7 (assay at) [Tanner 2014]; 7.5 (assay at) [Boechi 2013]
Temperature optimum in Trypanosoma cruzi: 37 °C (assay at) [Boechi 2013]
Crystal structure in Trypanosoma cruzi: crystal structure analysis [Tanner 2014]; crystal structure analysis, molecular dynamics simulations and modeling, overview [Boechi 2013]
Cloning in Trypanosoma cruzi: expression in Escherichia coli [Beverley 2005]
Application in Trypanosoma cruzi: drug development (UGM inhibition may provide an attractive drug target in those eukaryotes where galactofuranose plays a critical role in cellular viability and virulence) [Beverley 2005]; drug development (since the enzyme does not exist in Homo sapiens, the parasite enzyme is a target for drug design) [Boechi 2013]; drug development (the enzyme is a cell surface virulence factor in protozoan parasites and absent in humans, it is therefore a good drug target) [Da Fonseca 2014]; drug development (since the enzyme is not present in mammals, it is a promising target for the design of drugs to treat the Chagas' disease caused by Trypanosoma cruzi in humans) [Pierdominici-Sottile 2014]
Names used in Trypanosoma cruzi: GLF gene product [Beverley 2005]; UDP-galactopyranose mutase [Beverley 2005]; UGM [Beverley 2005, Tanner 2014, Boechi 2013, Pierdominici-Sottile 2014]; Glf [Da Fonseca 2014]; TcUGM [Pierdominici-Sottile 2014]

Protein in Escherichia coli: studied in [Lee 1996, McMahon 1999, Zhang 2000, Caravano 2006b, Eppe 2008, Liautard 2008, Caravano 2009, Tanner 2014]; glf (P37747) [Sanders 2001]
Reaction and mechanism in Escherichia coli: UDP-alpha-D-galactopyranose = UDP-alpha-D-galactofuranose (chemical reaction mechanism, overview) [Tanner 2014]
Natural substrates and products in Escherichia coli: UDP-galactopyranose -> UDP-galactofuranose [Sanders 2001]; UDP-alpha-D-galactopyranose <=> UDP-alpha-D-galactofuranose [Tanner 2014]
Substrates and products in Escherichia coli: UDP-galactopyranose -> UDP-galactofuranose [Lee 1996, McMahon 1999, Liautard 2008, Caravano 2009]; UDP-D-galactopyranose <=> UDP-D-galactofuranose [Zhang 2000]; UDP-(6-deoxy-6-fluoro)-D-galactofuranose <=> UDP-(6-deoxy-6-fluoro)-D-galactopyranose [Eppe 2008]; UDP-2-deoxy-2-fluoro-D-galactofuranose -> ? [Eppe 2008]; UDP-3-deoxy-3-fluoro-D-galactofuranose -> ? [Eppe 2008]; UDP-galactopyranose <=> UDP-galactofuranose [Eppe 2008]; UDP-L-arabinofuranose -> ? [Eppe 2008]; UDP-alpha-D-galactopyranose <=> UDP-alpha-D-galactofuranose (the equilibrium of the UGM-catalyzed reaction favors UDP-Galp by the ratio of 11:1) [Tanner 2014]
Cofactors in Escherichia coli: NAD(P)+ [McMahon 1999]; FAD (0.52 mol bound FAD per monomer) [Zhang 2000]; FAD [Sanders 2001, Eppe 2008, Liautard 2008, Caravano 2009]; NAD(P)H (or other reductants) [Sanders 2001]; flavin (flavoenzyme, required for enzyme activation mechanism, overview) [Tanner 2014]
Activators (+) in Escherichia coli: 5-Deazariboflavin (specific activity 29fold higher than of control without illumination) [Zhang 2000]; Sodium dithionite (20 mM) [Zhang 2000]; NAD(P)H (enzyme activation mechanism, overview) [Tanner 2014]
Inhibitors (-) in Escherichia coli: UDP-(1(1')E)-1_-fluoro-exo-glycal-D-galactofuranose (less than 10% inhibition at 1 mM. Time-dependent inactivation proceeds via two-electron processes) [Caravano 2006b]; UDP-(1(1')Z)-1'-fluoro-exo-glycal-D-galactofuranose (less than 10% inhibition at 1 mM. Time-dependent inactivation proceeds via two-electron processes) [Caravano 2006b]; (2R,3S,4S,5S,2'R,3'S,4'S,5'S)-2,2'-butane-1,4-diylbis[5-[(1S)-1,2-dihydroxyethyl]-3,4-dihydroxypyrrolidinium] dichloride [Liautard 2008]; (2S,3S,4S,5R)-2-[(1S)-1,2-dihydroxyethyl]-5-propylpyrrolidine-3,4-diol [Liautard 2008]; (2S,3S,4S,5R)-2-[(1S)-1,2-dihydroxyethyl]-5-[(1E)-prop-1-en-1-yl]pyrrolidine-3,4-diol [Liautard 2008]; 1(R)-1,4-dideoxy-1-C-3-[(ethyl)(uridin-5'-yl)phosphono]-2-propen-1-yl-1,4-imino-D-galactitol (25 mM, 52% residual activity) [Liautard 2008]; 1(R)-1,4-dideoxy-1-C-3-[(uridin-5'-yl)phosphono]-2-propen-1-yl-1,4-imino-D-galactitol (2.5 mM, 43% residual activity) [Liautard 2008]; 1(R)-1-C-allyl-1,4-dideoxy-1,4-imino-D-galactitol (25 mM, 61% residual activity) [Liautard 2008]; 1,4-bis-[1(R)-1,4-dideoxy-1,4-imino-D-galactit-1-yl]-2-butene (2.5 mM, 50% residual activity) [Liautard 2008]; UDP-C-alpha-D-galactofuranose (91% inhibition at 1 mM) [Caravano 2009]; UDP-C-alpha-D-galactopyranose (36% inhibition at 1 mM) [Caravano 2009]; UDP-C-beta-D-galactopyranose (8% inhibition at 1 mM) [Caravano 2009]; UDP-[1(1')Z]-exo-glycal-D-galactopyranose (42% inhibition at 1 mM) [Caravano 2009]
KM in Escherichia coli: 0.022 mM for UDP-D-galactofuranose (37°C, pH 7.5, in presence of 20 mM sodium dithionite) [Zhang 2000]; 0.194 mM for UDP-D-galactofuranose (37°C, pH 7.5) [Zhang 2000]; 0.022 mM for UDP-galactopyranose [Eppe 2008]; 0.065 mM for UDP-2-deoxy-2-fluoro-D-galactofuranose [Eppe 2008]; 0.6 mM for UDP-L-arabinofuranose [Eppe 2008]; 0.861 mM for UDP-3-deoxy-3-fluoro-D-galactofuranose [Eppe 2008]; 24 mM for UDP-(6-deoxy-6-fluoro)-D-galactofuranose [Eppe 2008]
kcat in Escherichia coli: 1.5 s-1 for UDP-D-galactofuranose (37°C, pH 7.5) [Zhang 2000]; 27 s-1 for UDP-D-galactofuranose (37°C, pH 7.5, in presence of 20 mM sodium dithionite) [Zhang 2000]; 0.033 s-1 for UDP-2-deoxy-2-fluoro-D-galactofuranose [Eppe 2008]; 5.7 s-1 for UDP-3-deoxy-3-fluoro-D-galactofuranose [Eppe 2008]; 7.4 s-1 for UDP-(6-deoxy-6-fluoro)-D-galactofuranose [Eppe 2008]; 12 s-1 for UDP-L-arabinofuranose [Eppe 2008]; 27 s-1 for UDP-galactopyranose [Eppe 2008]
Function in Escherichia coli: evolution (substrate recognition of bacterial and eukaryotic enzyme, involving a dynamic Arg, conserved steric interactions, and enzyme-substrate noncovalent interactions, overview. Domain 1 is important for positioning Galp for nucleophilic attack, domain 2 provides most of the interactions with the uridine group, and domain 3 figures prominently in binding the diphosphate) [Tanner 2014]; molecular dynamics studies of active site flexibility, overview [Tanner 2014]
Subunits in Escherichia coli: homodimer (alpha2, 2 * 43000, crystallization) [McMahon 1999]; homodimer (alpha2, 2 * 44000, calculated from translated peptide sequence) [Zhang 2000]; dimer (solution scattering experiments) [Sanders 2001]; dimer (the dimer is a semicircular particle with the interface formed by domain 2 of one protomer packing against the beta-sheet of domain 3 of another protomer) [Tanner 2014]
Molecular weight in Escherichia coli: 43000 Da (alpha2, 2 * 43000, crystallization) [McMahon 1999]; 44000 Da (alpha2, 2 * 44000, calculated from translated peptide sequence) [Zhang 2000]; 72000 Da (gel filtration) [Zhang 2000]
pH optimum in Escherichia coli: 7 (assay at) [Tanner 2014]
Crystal structure in Escherichia coli: vapour-diffusion method in hanging drops, orthorhombic, space group P21 with a: 71.12 A, b: 58.42 A, c: 96.38 A, beta: 96.38° [McMahon 1999]; FAD is located in a cleft lined with conserved residues [Sanders 2001]; crystal structure analysis [Tanner 2014]
Cloning in Escherichia coli: expression in Escherichia coli with a His-tag [Zhang 2000]; overexpression in Escherichia coli [Sanders 2001]
Names used in Escherichia coli: UDP-galactopyranose mutase [McMahon 1999, Sanders 2001]; mutase [Sanders 2001]; UGM [Eppe 2008, Liautard 2008, Caravano 2009, Tanner 2014]; UDP-Gal mutase [Liautard 2008]

References:
[Lee 1996] Lee, R.; Monsey, D.; Weston, A.; Duncan, K.; Rithner, C.; McNeil, M. Enzymic synthesis of UDP-galactofuranose and an assay for UDP-galactopyranose mutase based on high-performance liquid chromatography (1996), Anal. Biochem., 242, 1-7.
[McMahon 1999] McMahon, S.A.; Leonard, G.A.; Buchanan, L.V.; Giraud, M.F.; Naismith, J.H. Initiating a crystallographic study of UDP-galactopyranose mutase from Escherichia coli (1999), Acta Crystallogr. Sect. D, 55, 399-402.
[Zhang 2000] Zhang, Q.; Liu, H.w. Studies of UDP-galactopyranose mutase from Escherichia coli: An unusual role of reduced FAD in its catalysis (2000), J. Am. Chem. Soc., 122, 9065-9070.
[Sanders 2001] Sanders, D.A.; Staines, A.G.; McMahon, S.A.; McNeil, M.R.; Whitfield, C.; Naismith, J.H. UDP-galactopyranose mutase has a novel structure and mechanism (2001), Nat. Struct. Biol., 8, 858-863.
[Caravano 2006a] Caravano, A.; Sinay, P.; Vincent, S.P. 1,4-Anhydrogalactopyranose is not an intermediate of the mutase catalyzed UDP-galactopyranose/furanose interconversion (2006), Bioorg. Med. Chem. Lett., 16, 1123-1125.
[Beverley 2005] Beverley, S.M.; Owens, K.L.; Showalter, M.; Griffith, C.L.; Doering, T.L.; Jones, V.C.; McNeil, M.R. Eukaryotic UDP-galactopyranose mutase (GLF gene) in microbial and metazoal pathogens (2005), Eukaryot. Cell, 4, 1147-1154.
[Beis 2005] Beis, K.; Srikannathasan, V.; Liu, H.; Fullerton, S.W.; Bamford, V.A.; Sanders, D.A.; Whitfield, C.; McNeil, M.R.; Naismith, J.H. Crystal structures of Mycobacteria tuberculosis and Klebsiella pneumoniae UDP-galactopyranose mutase in the oxidised state and Klebsiella pneumoniae UDP-galactopyranose mutase in the (active) reduced state (2005), J. Mol. Biol., 348, 971-982.
[Caravano 2006b] Caravano, A.; Dohi, H.; Sinay, P.; Vincent, S.P. A new methodology for the synthesis of fluorinated exo-glycals and their time-dependent inhibition of UDP-galactopyranose mutase (2006), Chemistry, 12, 3114-3123.
[Eppe 2008] Eppe, G.; Peltier, P.; Daniellou, R.; Nugier-Chauvin, C.; Ferrieres, V.; Vincent, S.P. Probing UDP-galactopyranose mutase binding pocket: A dramatic effect on substitution of the 6-position of UDP-galactofuranose (2008), Bioorg. Med. Chem. Lett., 19, 814-816.
[Dykhuizen 2008] Dykhuizen, E.C.; May, J.F.; Tongpenyai, A.; Kiessling, L.L. Inhibitors of UDP-galactopyranose mutase thwart mycobacterial growth (2008), J. Am. Chem. Soc., 130, 6706-6707.
[Liautard 2008] Liautard, V.; Desvergnes, V.; Itoh, K.; Liu, H.W.; Martin, O.R. Convergent and stereoselective synthesis of iminosugar-containing Galf and UDP-Galf mimicks: evaluation as inhibitors of UDP-Gal mutase (2008), J. Org. Chem., 73, 3103-3115.
[Dykhuizen 2009] Dykhuizen, E.C.; Kiessling, L.L. Potent ligands for prokaryotic UDP-galactopyranose mutase that exploit an enzyme subsite (2009), Org. Lett., 11, 193-196.
[Gruber 2009a] Gruber, T.D.; Westler, W.M.; Kiessling, L.L.; Forest, K.T. X-ray crystallography reveals a reduced substrate complex of UDP-galactopyranose mutase poised for covalent catalysis by flavin (2009), Biochemistry, 48, 9171-9173.
[Caravano 2009] Caravano, A.; Vincent, S. Synthesis of three C-glycoside analogues of UDP-galactopyranose as conformational probes for the mutase-catalyzed furanose/pyranose interconversion (2009), Eur. J. Org. Chem., 2009, 1771-1780.
[Borrelli 2010] Borrelli, S.; Zandberg, W.F.; Mohan, S.; Ko, M.; Martinez-Gutierrez, F.; Partha, S.K.; Sanders, D.A.; Av-Gay, Y.; Pinto, B.M. Antimycobacterial activity of UDP-galactopyranose mutase inhibitors (2010), Int. J. Antimicrob. Agents, 36, 364-368.
[Partha 2010] Partha, S.K.; Sadeghi-Khomami, A.; Slowski, K.; Kotake, T.; Thomas, N.R.; Jakeman, D.L.; Sanders, D.A. Chemoenzymatic synthesis, inhibition studies, and X-ray crystallographic analysis of the phosphono analog of UDP-Galp as an inhibitor and mechanistic probe for UDP-galactopyranose mutase (2010), J. Mol. Biol., 403, 578-590.
[Tanner 2014] Tanner, J.J.; Boechi, L.; Andrew McCammon, J.; Sobrado, P. Structure, mechanism, and dynamics of UDP-galactopyranose mutase (2014), Arch. Biochem. Biophys., 544, 128-141.
[Sun 2012] Sun, H.G.; Ruszczycky, M.W.; Chang, W.C.; Thibodeaux, C.J.; Liu, H.W. Nucleophilic participation of reduced flavin coenzyme in mechanism of UDP-galactopyranose mutase (2012), J. Biol. Chem., 287, 4602-4608.
[Boechi 2013] Boechi, L.; de Oliveira, C.A.; Da Fonseca, I.; Kizjakina, K.; Sobrado, P.; Tanner, J.J.; McCammon, J.A. Substrate-dependent dynamics of UDP-galactopyranose mutase: implications for drug design (2013), Protein Sci., 22, 1490-1501.
[Kincaid 2015] Kincaid, V.A.; London, N.; Wangkanont, K.; Wesener, D.A.; Marcus, S.A.; Heroux, A.; Nedyalkova, L.; Talaat, A.M.; Forest, K.T.; Shoichet, B.K.; Kiessling, L.L. Virtual screening for UDP-galactopyranose mutase ligands identifies a new class of antimycobacterial agents (2015), ACS Chem. Biol., 10, 2209-2218 .
[Martin Del Campo 2017] Martin Del Campo, J.S.; Eckshtain-Levi, M.; Sobrado, P. Identification of eukaryotic UDP-galactopyranose mutase inhibitors using the ThermoFAD assay (2017), Biochem. Biophys. Res. Commun., 493, 58-63 .
[Da Fonseca 2014] Da Fonseca, I.; Qureshi, I.A.; Mehra-Chaudhary, R.; Kizjakina, K.; Tanner, J.J.; Sobrado, P. Contributions of unique active site residues of eukaryotic UDP-galactopyranose mutases to substrate recognition and active site dynamics (2014), Biochemistry, 53, 7794-7804 .
[Kuppala 2015] Kuppala, R.; Borrelli, S.; Slowski, K.; Sanders, D.A.; Ravindranathan Kartha, K.P.; Pinto, B.M. Synthesis and biological evaluation of nonionic substrate mimics of UDP-Galp as candidate inhibitors of UDP galactopyranose mutase (UGM) (2015), Bioorg. Med. Chem. Lett., 25, 1995-1997 .
[Mahdavi-Amiri 2016] Mahdavi-Amiri, Y.; Mohan, S.; Borrelli, S.; Slowski, K.; Sanders, D.A.; Pinto, B.M. Mechanism-based candidate inhibitors of uridine diphosphate galactopyranose mutase (UGM) (2016), Carbohydr. Res., 419, 1-7 .
[Shi 2016] Shi, Y.; Colombo, C.; Kuttiyatveetil, J.R.; Zalatar, N.; van Straaten, K.E.; Mohan, S.; Sanders, D.A.; Pinto, B.M. A second, druggable binding site in UDP-galactopyranose mutase from Mycobacterium tuberculosis? (2016), ChemBioChem, 17, 2264-2273 .
[van Straaten 2015] van Straaten, K.E.; Kuttiyatveetil, J.R.; Sevrain, C.M.; Villaume, S.A.; Jimenez-Barbero, J.; Linclau, B.; Vincent, S.P.; Sanders, D.A. Structural basis of ligand binding to UDP-galactopyranose mutase from Mycobacterium tuberculosis using substrate and tetrafluorinated substrate analogues (2015), J. Am. Chem. Soc., 137, 1230-1244 .
[Pierdominici-Sottile 2014] Pierdominici-Sottile, G.; Cossio Perez, R.; Galindo, J.F.; Palma, J. QM/MM molecular dynamics study of the galactopyranose -> galactofuranose reaction catalysed by Trypanosoma cruzi UDP-galactopyranose mutase (2014), PLoS ONE, 9, e109559 .